MNXR195959: tetracenomycin A2 monooxygenase-diooxygenase

Reaction: tetracenomycin C + 2 NADP(+) + H2O = 2 H(+) + tetracenomycin A2 + 2 O2 + 2 NADPH
Mass and charge balanced.
EC numbers: 1.14.13.200 (tetracenomycin A2 monooxygenase-diooxygenase)

The same reaction in each source database:
- MetaCyc RXN-15434: tetracenomycin A2 + 2 dioxygen + 2 NADPH + 2 H+ => tetracenomycin C + H2O + 2 NADP+
- Rhea 42820: tetracenomycin A2 + 2 NADPH + 2 O2 + 2 H(+) = tetracenomycin C + 2 NADP(+) + H2O
